DPPA3 (Homo sapiens): relations recorded in Comparative Toxicogenomics Database

DPPA3 is affected by 4,4'-sulfonyldiphenol [PMID 31601247]; all-trans-retinoic acid [PMID 16168501, 18425777]; benzo[a]pyrene [PMID 27901495]; decabromodiphenyl ether [PMID 24834073]; ethylparaben [PMID 37690743]; potassium chromate [PMID 22714537]; valproic acid [PMID 29154799].